Organism: Alteromonas mediterranea (strain DSM 17117 / CIP 110805 / LMG 28347 / Deep ecotype)

Sub-pathway: pyridoxine 5'-phosphate from D-erythrose 4-phosphate
Step 1 of 5: D-erythrose-4-phosphate dehydrogenase, gene epd (MADE_1004350), UniProt B4RWC5, EC 1.2.1.72
  D-erythrose 4-phosphate + NAD(+) + H2O = 4-phospho-D-erythronate + NADH + 2 H(+) [RHEA:12056]
  Location: Cytoplasm
  Evidence for the pathway: by sequence model

Pathway: pyridoxine 5'-phosphate biosynthesis (cofactor biosynthesis) in Alteromonas mediterranea (strain DSM 17117 / CIP 110805 / LMG 28347 / Deep ecotype).
